Organism: Homo sapiens

Regulation collected from pathway and interaction resources:
- BIRC6+RPS27A complex activates [this gene product] [SIGNOR; PMID 34199813]
- BIRC6+UBA52 complex activates [this gene product] [SIGNOR; PMID 34199813]
- BIRC6+UBB complex activates [this gene product] [SIGNOR; PMID 34199813]
- BIRC6+UBC complex activates [this gene product] [SIGNOR; PMID 34199813]
- RPS27A+UBE2A complex activates [this gene product] [SIGNOR; PMID 34199813]
- RPS27A+UBE2B complex activates [this gene product] [SIGNOR; PMID 34199813]
- RPS27A+UBE2C complex activates [this gene product] [SIGNOR; PMID 34199813]
- RPS27A+UBE2D1 complex activates [this gene product] [SIGNOR; PMID 34199813]
- RPS27A+UBE2D2 complex activates [this gene product] [SIGNOR; PMID 34199813]
- RPS27A+UBE2D3 complex activates [this gene product] [SIGNOR; PMID 34199813]
- RPS27A+UBE2D4 complex activates [this gene product] [SIGNOR; PMID 34199813]
- RPS27A+UBE2E1 complex activates [this gene product] [SIGNOR; PMID 34199813]
- RPS27A+UBE2E2 complex activates [this gene product] [SIGNOR; PMID 34199813]
- RPS27A+UBE2E3 complex activates [this gene product] [SIGNOR; PMID 34199813]
- RPS27A+UBE2G1 complex activates [this gene product] [SIGNOR; PMID 34199813]
- RPS27A+UBE2G2 complex activates [this gene product] [SIGNOR; PMID 34199813]
- RPS27A+UBE2H complex activates [this gene product] [SIGNOR; PMID 34199813]
- RPS27A+UBE2I complex activates [this gene product] [SIGNOR; PMID 34199813]
- RPS27A+UBE2J1 complex activates [this gene product] [SIGNOR; PMID 34199813]
- RPS27A+UBE2J2 complex activates [this gene product] [SIGNOR; PMID 34199813]
- RPS27A+UBE2K complex activates [this gene product] [SIGNOR; PMID 34199813]
- RPS27A+UBE2L3 complex activates [this gene product] [SIGNOR; PMID 34199813]
- RPS27A+UBE2L5 complex activates [this gene product] [SIGNOR; PMID 34199813]
- RPS27A+UBE2L6 complex activates [this gene product] [SIGNOR; PMID 34199813]
- RPS27A+UBE2M complex activates [this gene product] [SIGNOR; PMID 34199813]
- RPS27A+UBE2N complex activates [this gene product] [SIGNOR; PMID 34199813]
- RPS27A+UBE2NL complex activates [this gene product] [SIGNOR; PMID 34199813]
- RPS27A+UBE2Q1 complex activates [this gene product] [SIGNOR; PMID 34199813]
- RPS27A+UBE2Q2 complex activates [this gene product] [SIGNOR; PMID 34199813]
- RPS27A+UBE2R2 complex activates [this gene product] [SIGNOR; PMID 34199813]
- RPS27A+UBE2S complex activates [this gene product] [SIGNOR; PMID 34199813]
- RPS27A+UBE2T complex activates [this gene product] [SIGNOR; PMID 34199813]
- RPS27A+UBE2U complex activates [this gene product] [SIGNOR; PMID 34199813]
- RPS27A+UBE2V1 complex activates [this gene product] [SIGNOR; PMID 34199813]
- RPS27A+UBE2V2 complex activates [this gene product] [SIGNOR; PMID 34199813]
- RPS27A+UBE2W complex activates [this gene product] [SIGNOR; PMID 34199813]
- RPS27A+UBE2Z complex activates [this gene product] [SIGNOR; PMID 34199813]
- UBA52+UBE2A complex activates [this gene product] [SIGNOR; PMID 34199813]
- UBA52+UBE2B complex activates [this gene product] [SIGNOR; PMID 34199813]
- UBA52+UBE2C complex activates [this gene product] [SIGNOR; PMID 34199813]
- UBA52+UBE2D1 complex activates [this gene product] [SIGNOR; PMID 34199813]
- UBA52+UBE2D2 complex activates [this gene product] [SIGNOR; PMID 34199813]
- UBA52+UBE2D3 complex activates [this gene product] [SIGNOR; PMID 34199813]
- UBA52+UBE2D4 complex activates [this gene product] [SIGNOR; PMID 34199813]
- UBA52+UBE2E1 complex activates [this gene product] [SIGNOR; PMID 34199813]
- UBA52+UBE2E2 complex activates [this gene product] [SIGNOR; PMID 34199813]
- UBA52+UBE2E3 complex activates [this gene product] [SIGNOR; PMID 34199813]
- UBA52+UBE2G1 complex activates [this gene product] [SIGNOR; PMID 34199813]
- UBA52+UBE2G2 complex activates [this gene product] [SIGNOR; PMID 34199813]
- UBA52+UBE2H complex activates [this gene product] [SIGNOR; PMID 34199813]
- UBA52+UBE2I complex activates [this gene product] [SIGNOR; PMID 34199813]
- UBA52+UBE2J1 complex activates [this gene product] [SIGNOR; PMID 34199813]
- UBA52+UBE2J2 complex activates [this gene product] [SIGNOR; PMID 34199813]
- UBA52+UBE2K complex activates [this gene product] [SIGNOR; PMID 34199813]
- UBA52+UBE2L3 complex activates [this gene product] [SIGNOR; PMID 34199813]
- UBA52+UBE2L5 complex activates [this gene product] [SIGNOR; PMID 34199813]
- UBA52+UBE2L6 complex activates [this gene product] [SIGNOR; PMID 34199813]
- UBA52+UBE2M complex activates [this gene product] [SIGNOR; PMID 34199813]
- UBA52+UBE2N complex activates [this gene product] [SIGNOR; PMID 34199813]
- UBA52+UBE2NL complex activates [this gene product] [SIGNOR; PMID 34199813]
- UBA52+UBE2Q1 complex activates [this gene product] [SIGNOR; PMID 34199813]
- UBA52+UBE2Q2 complex activates [this gene product] [SIGNOR; PMID 34199813]
- UBA52+UBE2R2 complex activates [this gene product] [SIGNOR; PMID 34199813]
- UBA52+UBE2S complex activates [this gene product] [SIGNOR; PMID 34199813]
- UBA52+UBE2T complex activates [this gene product] [SIGNOR; PMID 34199813]
- UBA52+UBE2U complex activates [this gene product] [SIGNOR; PMID 34199813]
- UBA52+UBE2V1 complex activates [this gene product] [SIGNOR; PMID 34199813]
- UBA52+UBE2V2 complex activates [this gene product] [SIGNOR; PMID 34199813]
- UBA52+UBE2W complex activates [this gene product] [SIGNOR; PMID 34199813]
- UBA52+UBE2Z complex activates [this gene product] [SIGNOR; PMID 34199813]
- UBB+UBE2A complex activates [this gene product] [SIGNOR; PMID 34199813]
- UBB+UBE2B complex activates [this gene product] [SIGNOR; PMID 34199813]
- UBB+UBE2C complex activates [this gene product] [SIGNOR; PMID 34199813]
- UBB+UBE2D1 complex activates [this gene product] [SIGNOR; PMID 34199813]
- UBB+UBE2D2 complex activates [this gene product] [SIGNOR; PMID 34199813]
- UBB+UBE2D3 complex activates [this gene product] [SIGNOR; PMID 34199813]
- UBB+UBE2D4 complex activates [this gene product] [SIGNOR; PMID 34199813]
- UBB+UBE2E1 complex activates [this gene product] [SIGNOR; PMID 34199813]
- UBB+UBE2E2 complex activates [this gene product] [SIGNOR; PMID 34199813]
- UBB+UBE2E3 complex activates [this gene product] [SIGNOR; PMID 34199813]
- UBB+UBE2G1 complex activates [this gene product] [SIGNOR; PMID 34199813]
- UBB+UBE2G2 complex activates [this gene product] [SIGNOR; PMID 34199813]
- UBB+UBE2H complex activates [this gene product] [SIGNOR; PMID 34199813]
- UBB+UBE2I complex activates [this gene product] [SIGNOR; PMID 34199813]
- UBB+UBE2J1 complex activates [this gene product] [SIGNOR; PMID 34199813]
- UBB+UBE2J2 complex activates [this gene product] [SIGNOR; PMID 34199813]
- UBB+UBE2K complex activates [this gene product] [SIGNOR; PMID 34199813]
- UBB+UBE2L3 complex activates [this gene product] [SIGNOR; PMID 34199813]
- UBB+UBE2L5 complex activates [this gene product] [SIGNOR; PMID 34199813]
- UBB+UBE2L6 complex activates [this gene product] [SIGNOR; PMID 34199813]
- UBB+UBE2M complex activates [this gene product] [SIGNOR; PMID 34199813]
- UBB+UBE2N complex activates [this gene product] [SIGNOR; PMID 34199813]
- UBB+UBE2NL complex activates [this gene product] [SIGNOR; PMID 34199813]
- UBB+UBE2Q1 complex activates [this gene product] [SIGNOR; PMID 34199813]
- UBB+UBE2Q2 complex activates [this gene product] [SIGNOR; PMID 34199813]
- UBB+UBE2R2 complex activates [this gene product] [SIGNOR; PMID 34199813]
- UBB+UBE2S complex activates [this gene product] [SIGNOR; PMID 34199813]
- UBB+UBE2T complex activates [this gene product] [SIGNOR; PMID 34199813]
- UBB+UBE2U complex activates [this gene product] [SIGNOR; PMID 34199813]
- UBB+UBE2V1 complex activates [this gene product] [SIGNOR; PMID 34199813]
- UBB+UBE2V2 complex activates [this gene product] [SIGNOR; PMID 34199813]
- UBB+UBE2W complex activates [this gene product] [SIGNOR; PMID 34199813]
- UBB+UBE2Z complex activates [this gene product] [SIGNOR; PMID 34199813]
- UBC+UBE2A complex activates [this gene product] [SIGNOR; PMID 34199813]
- UBC+UBE2B complex activates [this gene product] [SIGNOR; PMID 34199813]
- UBC+UBE2C complex activates [this gene product] [SIGNOR; PMID 34199813]
- UBC+UBE2D1 complex activates [this gene product] [SIGNOR; PMID 34199813]
- UBC+UBE2D2 complex activates [this gene product] [SIGNOR; PMID 34199813]
- UBC+UBE2D3 complex activates [this gene product] [SIGNOR; PMID 34199813]
- UBC+UBE2D4 complex activates [this gene product] [SIGNOR; PMID 34199813]
- UBC+UBE2E1 complex activates [this gene product] [SIGNOR; PMID 34199813]
- UBC+UBE2E2 complex activates [this gene product] [SIGNOR; PMID 34199813]
- UBC+UBE2E3 complex activates [this gene product] [SIGNOR; PMID 34199813]
- UBC+UBE2G1 complex activates [this gene product] [SIGNOR; PMID 34199813]
- UBC+UBE2G2 complex activates [this gene product] [SIGNOR; PMID 34199813]
- UBC+UBE2H complex activates [this gene product] [SIGNOR; PMID 34199813]
- UBC+UBE2I complex activates [this gene product] [SIGNOR; PMID 34199813]
- UBC+UBE2J1 complex activates [this gene product] [SIGNOR; PMID 34199813]
- UBC+UBE2J2 complex activates [this gene product] [SIGNOR; PMID 34199813]
- UBC+UBE2K complex activates [this gene product] [SIGNOR; PMID 34199813]
- UBC+UBE2L3 complex activates [this gene product] [SIGNOR; PMID 34199813]
- UBC+UBE2L5 complex activates [this gene product] [SIGNOR; PMID 34199813]
- UBC+UBE2L6 complex activates [this gene product] [SIGNOR; PMID 34199813]
- UBC+UBE2M complex activates [this gene product] [SIGNOR; PMID 34199813]
- UBC+UBE2N complex activates [this gene product] [SIGNOR; PMID 34199813]
- UBC+UBE2NL complex activates [this gene product] [SIGNOR; PMID 34199813]
- UBC+UBE2Q1 complex activates [this gene product] [SIGNOR; PMID 34199813]
- UBC+UBE2Q2 complex activates [this gene product] [SIGNOR; PMID 34199813]
- UBC+UBE2R2 complex activates [this gene product] [SIGNOR; PMID 34199813]
- UBC+UBE2S complex activates [this gene product] [SIGNOR; PMID 34199813]
- UBC+UBE2T complex activates [this gene product] [SIGNOR; PMID 34199813]
- UBC+UBE2U complex activates [this gene product] [SIGNOR; PMID 34199813]
- UBC+UBE2V1 complex activates [this gene product] [SIGNOR; PMID 34199813]
- UBC+UBE2V2 complex activates [this gene product] [SIGNOR; PMID 34199813]
- UBC+UBE2W complex activates [this gene product] [SIGNOR; PMID 34199813]
- UBC+UBE2Z complex activates [this gene product] [SIGNOR; PMID 34199813]
- Binding partners, no direction known: CYLD [CancerCellMap, HPRD, Lit-BM-17; PMID 14676304]; FYN [DOMINO, SPIKE; PMID 17474147]; GRB2 [DOMINO, SPIKE; PMID 17474147]; MAPRE2 [HuRI, IntAct; PMID 25416956, 31515488, 32296183]; NCK1 [DOMINO, SPIKE; PMID 17474147]; PCNA [ELM, HINT, Lit-BM-17; PMID 26711499, 27462463]; PLCG1 [DOMINO, InnateDB, SPIKE; PMID 17474147]; TRAF2 [HINT, HPRD; PMID 30127245, 9104814]; [this gene product] [HINT, HuRI; PMID 17544371, 26093298, 30127245]; UIMC1 [BioGRID, HINT, Lit-BM-17; PMID 34867056, 26781088]

Intercellular roles and location: intracellular
NetPath pathways: Tumor necrosis factor (TNF) alpha

Target: TRAIP
Identifier: Q9BWF2
Protein name: E3 ubiquitin-protein ligase TRAIP